iLJ478: Thiamine Biosynthesis
Organism: Thermotoga maritima MSB8
6 reactions and 3 genes.

- 5-amino-1-(5-phospho-D-ribosyl)imidazole + 2 H+ -> 4-Amino-5-hydroxymethyl-2-methylpyrimidine + Glycolaldehyde + Phosphate in the cytosol. 4 amino 5 hydroxymethyl 2 methylpyrimidine synthetase, encoded by TM0788. MetaNetX MNXR95632.
- 4-Amino-5-hydroxymethyl-2-methylpyrimidine + ATP -> 4-Amino-2-methyl-5-phosphomethylpyrimidine + ADP + H+ in the cytosol. Hydroxymethylpyrimidine kinase (ATP) (EC 2.7.1.49), encoded by TM0790. MetaNetX MNXR143164.
- 4-Amino-2-methyl-5-phosphomethylpyrimidine + ATP -> 2-Methyl-4-amino-5-hydroxymethylpyrimidine diphosphate + ADP in the cytosol. Phosphomethylpyrimidine kinase (EC 2.7.4.7), encoded by TM0790. MetaNetX MNXR143305.
- 2-Methyl-4-amino-5-hydroxymethylpyrimidine diphosphate + 4-Methyl-5-(2-phosphoethyl)-thiazole + H+ -> Diphosphate + Thiamin monophosphate in the cytosol. Thiamine-phosphate diphosphorylase (EC 2.5.1.3), no gene assigned. Rhea 22328, 22329; KEGG R03223; MetaNetX MNXR104908.
- ATP + Thiamin monophosphate <-> ADP + Thiamine diphosphate in the cytosol. Thiamine-phosphate kinase (EC 2.7.4.16), no gene assigned. Rhea 15913, 15916; KEGG R00617; MetaNetX MNXR104907.
- ATP + L-Cysteine + 1-deoxy-D-xylulose 5-phosphate + L-Tyrosine -> 4-Hydroxy-benzyl alcohol + 4-Methyl-5-(2-phosphoethyl)-thiazole + L-Alanine + AMP + CO2 + H2O + H+ + Diphosphate in the cytosol. Thiazole phosphate synthesis, encoded by thiH. MetaNetX MNXR104858.

Genes: TM0788, TM0790, thiH